Reaction: nSKIP + PPIL1 <-> PPIL1-nSKIP complex (SABIO-RK)

Homo sapiens: peptidylprolyl isomerase (EC 5.2.1.8), PPIL1 (Q9Y3C6), SNW1 (Q13573). Source: Solution structure of human peptidyl prolyl isomerase-like protein 1 and insights into its interaction with SKIP (PMID 16595688).
  - nSKIP + PPIL1 => PPIL1-nSKIP complex